# 3-(ADP)-glycerate
KEGG compound C02509

## Properties
  Formula: C13H19N5O13P2
  Exact mass: 515.0455
  Mol weight: 515.26

## Reactions
  3-(ADP)-2-phosphoglycerate + H2O <=> 3-(ADP)-glycerate + Orthophosphate (R03969, EC 3.1.3.28)

## Cross-references
  PubChem: 5521
  ChEBI: 16515
  NIKKAJI: J2.737.076D
